OptFlux repository model iCA1273: Murein Recycling
Organism: an organism that the file does not name
38 reactions and 28 genes.

- D Alanyl D alanine + H2O → 2 D Alanine in the cytosol. D alanine D alanine dipeptidase (EC 3.4.13.22), encoded by ECW_m1616.
- H2O + two disacharide linked murein units tripeptide crosslinked tetrapeptide A2pm >D ala middle of chain → two linked disacharide tetrapeptide and tripeptide murein units uncrosslinked middle of chain in the periplasm. murein D D endopeptidase murein3px4p periplasm, encoded by ECW_m3454 or ECW_m2517 or ECW_m2336.
- two linked disacharide tetrapeptide and tripeptide murein units uncrosslinked middle of chain → N Acetyl D glucosamine anhydrous N Acetylmuramyl tripeptide + N Acetyl D glucosamine anhydrous N Acetylmuramyl tetrapeptide in the periplasm. murein lytic transglycosylase murein4p3p periplasm, encoded by ECW_m4754 or ECW_m3024 or ECW_m2900 or ECW_m1279 or ECW_m3221.
- N Acetyl D glucosamine anhydrous N Acetylmuramyl tripeptide + H2O → L alanine D glutamate meso 2 6 diaminoheptanedioate + N Acetyl D glucosamine anhydrous N Acetylmuramic acid in the periplasm. N Acetyl D glucosamine anhydrous N Acetylmuramyl tripeptide amidase periplasm, encoded by ECW_m4531 or ECW_m2663 or ECW_m3059.
- L alanine D glutamate meso 2 6 diaminoheptanedioate [periplasm] + ATP [cytosol] + H2O [cytosol] → L alanine D glutamate meso 2 6 diaminoheptanedioate [cytosol] + ADP [cytosol] + H+ [cytosol] + Phosphate [cytosol]. tripeptide LalaDgluMdap transport via ABC system periplasm, encoded by ECW_m1427 and ECW_m1336 and ECW_m1337 and ECW_m1338 and ECW_m1339.
- L alanine D glutamate meso 2 6 diaminoheptanedioate + H2O → meso 2 6 Diaminoheptanedioate + L alanine D glutamate in the cytosol. L alanyl gamma D glutamyl meso diaminopimelate hydrolase, encoded by ECW_m1422.
- L alanine D glutamate ⇌ L alanine L glutamate in the cytosol. L alanyl gamma glutamate epimerase (EC 5.1.1.20), encoded by ECW_m1421.
- L alanine L glutamate + H2O → L Alanine + L Glutamate in the cytosol. L alanyl gamma L glutamate peptidase (EC 3.4.13.18), encoded by ECW_m0351.
- L alanine D glutamate meso 2 6 diaminoheptanedioate + ATP + UDP N acetylmuramate → ADP + H+ + Phosphate + UDP N acetylmuramoyl L alanyl D gamma glutamyl meso 2 6 diaminopimelate in the cytosol. UDP N acetylmuramateL alanyl gamma D glutamyl meso diaminopimelate ligase, encoded by ECW_m4594.
- N Acetyl D glucosamine anhydrous N Acetylmuramic acid [periplasm] + H+ [periplasm] → N Acetyl D glucosamine anhydrous N Acetylmuramic acid [cytosol] + H+ [cytosol]. GlcNAc anhMurNAc transport in via proton symport periplasm, encoded by ECW_m0505.
- N Acetyl D glucosamine anhydrous N Acetylmuramic acid + H2O → N Acetyl D glucosamine + 1 6 anhydrous N Acetylmuramate in the cytosol. N Acetyl D glucosamine anhydrous N Acetylmuramyl beta 1 4 N acetylglucosaminidase, encoded by ECW_m1215.
- N Acetyl D glucosamine + ATP → N Acetyl D glucosamine 6 phosphate + ADP + H+ in the cytosol. N acetylglucosamine kinase (EC 2.7.1.59), encoded by ECW_m1227.
- 1 6 anhydrous N Acetylmuramate + ATP + H2O → N acetylmuramate 6 phosphate + ADP + H+ in the cytosol. 1 6 anhydrous N Acetylmuramate kinase, encoded by ECW_m1808.
- N Acetyl D glucosamine anhydrous N Acetylmuramyl tripeptide [periplasm] + H+ [periplasm] → N Acetyl D glucosamine anhydrous N Acetylmuramyl tripeptide [cytosol] + H+ [cytosol]. GlcNAc anhMurNAc tripeptide transport in via proton symport periplasm, encoded by ECW_m0505.
- N Acetyl D glucosamine anhydrous N Acetylmuramyl tripeptide + H2O → L alanine D glutamate meso 2 6 diaminoheptanedioate + N Acetyl D glucosamine anhydrous N Acetylmuramic acid in the cytosol. N Acetyl D glucosamine anhydrous N Acetylmuramyl tripeptide amidase, encoded by ECW_m0107.
- N Acetyl D glucosamine anhydrous N Acetylmuramyl tripeptide + H2O → N Acetyl D glucosamine + 1 6 anhydrous N Acetylmuramyl tripeptide in the cytosol. N Acetyl D glucosamine anhydrous N Acetylmuramyl tripeptide beta 1 4 N acetylglucosaminidase, encoded by ECW_m1215.
- 1 6 anhydrous N Acetylmuramyl tripeptide + H2O → L alanine D glutamate meso 2 6 diaminoheptanedioate + 1 6 anhydrous N Acetylmuramate in the cytosol. anhydrous N Acetylmuramyl tripeptide amidase, encoded by ECW_m0107.
- N Acetyl D glucosamine anhydrous N Acetylmuramyl tetrapeptide + H2O → L alanine D glutamate meso 2 6 diaminoheptanedioate D alanine + N Acetyl D glucosamine anhydrous N Acetylmuramic acid in the periplasm. N Acetyl D glucosamine anhydrous N Acetylmuramyl tetrapeptide amidase periplasm, encoded by ECW_m3059 or ECW_m4531 or ECW_m2663.
- L alanine D glutamate meso 2 6 diaminoheptanedioate D alanine + H2O → L alanine D glutamate meso 2 6 diaminoheptanedioate + D Alanine in the periplasm. tetrapeptide L D carboxypeptidase periplasm, no gene assigned.
- L alanine D glutamate meso 2 6 diaminoheptanedioate D alanine [periplasm] + ATP [cytosol] + H2O [cytosol] → L alanine D glutamate meso 2 6 diaminoheptanedioate D alanine [cytosol] + ADP [cytosol] + H+ [cytosol] + Phosphate [cytosol]. tetrapeptide LalaDgluMdapDala transport via ABC system periplasm, encoded by ECW_m1335 and ECW_m1336 and ECW_m1337 and ECW_m1338 and ECW_m1339.
- L alanine D glutamate meso 2 6 diaminoheptanedioate D alanine + H2O → L alanine D glutamate meso 2 6 diaminoheptanedioate + D Alanine in the cytosol. tetrapeptide L D carboxypeptidase, encoded by ECW_m1278.
- L alanine D glutamate meso 2 6 diaminoheptanedioate D alanine + ATP + UDP N acetylmuramate → ADP + H+ + Phosphate + UDP N acetylmuramoyl L alanyl D gamma glutamyl meso 2 6 diaminopimelate D alanine in the cytosol. UDP N acetylmuramateL alanyl gamma D glutamyl meso diaminopimelate D alanine ligase, encoded by ECW_m4594.
- H2O + UDP N acetylmuramoyl L alanyl D gamma glutamyl meso 2 6 diaminopimelate D alanine → D Alanine + UDP N acetylmuramoyl L alanyl D gamma glutamyl meso 2 6 diaminopimelate in the cytosol. UDP N acetylmuramoyl L alanyl D gamma glutamyl meso 2 6 diaminopimelate D alanine L D carboxypeptidase, encoded by ECW_m1278.
- N Acetyl D glucosamine anhydrous N Acetylmuramyl tetrapeptide + H2O → D Alanine + N Acetyl D glucosamine anhydrous N Acetylmuramyl tripeptide in the periplasm. N Acetyl D glucosamine anhydrous N Acetylmuramyl tetrapeptide L D carboxypeptidase periplasmic, no gene assigned.
- N Acetyl D glucosamine anhydrous N Acetylmuramyl tetrapeptide [periplasm] + H+ [periplasm] → N Acetyl D glucosamine anhydrous N Acetylmuramyl tetrapeptide [cytosol] + H+ [cytosol]. GlcNAc anhMurNAc tetrapeptide transport in via proton symport periplasm, encoded by ECW_m0505.
- N Acetyl D glucosamine anhydrous N Acetylmuramyl tetrapeptide + H2O → L alanine D glutamate meso 2 6 diaminoheptanedioate D alanine + N Acetyl D glucosamine anhydrous N Acetylmuramic acid in the cytosol. N Acetyl D glucosamine anhydrous N Acetylmuramyl tetrapeptide amidase, encoded by ECW_m0107.
- N Acetyl D glucosamine anhydrous N Acetylmuramyl tetrapeptide + H2O → D Alanine + N Acetyl D glucosamine anhydrous N Acetylmuramyl tripeptide in the cytosol. N Acetyl D glucosamine anhydrous N Acetylmuramyl tetrapeptide L D carboxypeptidase, encoded by ECW_m1278.
- N Acetyl D glucosamine anhydrous N Acetylmuramyl tetrapeptide + H2O → N Acetyl D glucosamine + 1 6 anhydrous N Acetylmuramyl tetrapeptide in the cytosol. N Acetyl D glucosamine anhydrous N Acetylmuramyl tetrapeptide beta 1 4 N acetylglucosaminidase, encoded by ECW_m1215.
- 1 6 anhydrous N Acetylmuramyl tetrapeptide + H2O → L alanine D glutamate meso 2 6 diaminoheptanedioate D alanine + 1 6 anhydrous N Acetylmuramate in the cytosol. anhydrous N Acetylmuramyl tetrapeptide amidase, encoded by ECW_m0107.
- 1 6 anhydrous N Acetylmuramyl tetrapeptide + H2O → D Alanine + 1 6 anhydrous N Acetylmuramyl tripeptide in the cytosol. anhydrous N Acetylmuramyl tetrapeptide L D carboxypeptidase, encoded by ECW_m1278.
- H2O + two disacharide linked murein units pentapeptide crosslinked tetrapeptide A2pm >D ala middle of chain → two linked disacharide pentapeptide and tetrapeptide murein units uncrosslinked middle of chain in the periplasm. murein D D endopeptidase murein5px4p periplasm, encoded by ECW_m3454 or ECW_m2517 or ECW_m2336.
- H2O + three disacharide linked murein units tetrapeptide crosslinked tetrapeptide A2pm >D ala tetrapeptide corsslinked tetrapeptide A2pm >D ala middle of chain → three disacharide linked murein units tetrapeptide crosslinked tetrapeptide A2pm >D ala one uncrosslinked tetrapaptide middle of chain in the periplasm. murein D D endopeptidase murein4px4px4p periplasm, encoded by ECW_m3454 or ECW_m2517 or ECW_m2336.
- three disacharide linked murein units tetrapeptide crosslinked tetrapeptide A2pm >D ala one uncrosslinked tetrapaptide middle of chain → N Acetyl D glucosamine anhydrous N Acetylmuramyl tetrapeptide + two disacharide linked murein units tetrapeptide corsslinked tetrapeptide A2pm >D ala middle of chain in the periplasm. murein lytic transglycosylase murein4px4p4p periplasm, encoded by ECW_m4754 or ECW_m3024 or ECW_m2900 or ECW_m1279 or ECW_m3221.
- H2O + two disacharide linked murein units tetrapeptide corsslinked tetrapeptide A2pm >D ala middle of chain → two linked disacharide tetrapeptide murein units uncrosslinked middle of chain in the periplasm. murein D D endopeptidase murein4px4p periplasm, encoded by ECW_m3454 or ECW_m2517 or ECW_m2336.
- two linked disacharide tetrapeptide murein units uncrosslinked middle of chain → 2 N Acetyl D glucosamine anhydrous N Acetylmuramyl tetrapeptide in the periplasm. murein lytic transglycosylase murein4p4p periplasm, encoded by ECW_m4754 or ECW_m3024 or ECW_m2900 or ECW_m1279 or ECW_m3221.
- H2O + two disacharide linked murein units tripeptide crosslinked tripeptide A2pm >A2pm middle of chain → two linked disacharide tripeptide murein units uncrosslinked middle of chain in the periplasm. murein L D endopeptidase murein3px3p periplasm, no gene assigned.
- two linked disacharide tripeptide murein units uncrosslinked middle of chain → 2 N Acetyl D glucosamine anhydrous N Acetylmuramyl tripeptide in the periplasm. murein lytic transglycosylase murein3p3p periplasm, encoded by ECW_m4754 or ECW_m3024 or ECW_m2900 or ECW_m1279 or ECW_m3221.
- H2O + two disacharide linked murein units pentapeptide corsslinked tripeptide A2pm >A2pm middle of chain → two linked disacharide pentapeptide and tripeptide murein units uncrosslinked middle of chain in the periplasm. murein L D endopeptidase murein5px3p periplasm, no gene assigned.

Genes: ECW_m1427, ECW_m1336, ECW_m1337, ECW_m1338, ECW_m1339, ECW_m1278, ECW_m1335, ECW_m1227, ECW_m0107, ECW_m4531, ECW_m2663, ECW_m3059, ECW_m1215, ECW_m0505, ECW_m1616, ECW_m1421, ECW_m1808, ECW_m1422, ECW_m0351, ECW_m3454, ECW_m2517, ECW_m2336, ECW_m4754, ECW_m3024, ECW_m2900, ECW_m1279, ECW_m3221, ECW_m4594